Complex: High-throughput cluster 104
Organism: Saccharomyces cerevisiae S288C
Source: YHTP2008, clusters from affinity purification and mass spectrometry

Subunits:
- KAR2
- VPS51
- VPS52
- VPS53
- VPS54

Related known complex: GARP complex